Ortholog: methylaspartate mutase sigma subunit
KEGG ortholog K01846
Symbol: glmS, mutS, mamA
EC: 5.4.99.1

[Reactions catalysed]
- L-threo-3-Methylaspartate <=> L-Glutamate (R00262)

[Pathways]
- Glyoxylate and dicarboxylate metabolism (map00630)
- C5-Branched dibasic acid metabolism (map00660)
- Metabolic pathways (map01100)
- Microbial metabolism in diverse environments (map01120)
- Carbon metabolism (map01200)

[Modules]
- Methylaspartate cycle (M00740)

[Functional classification]
- Enzymes > 5. Isomerases > 5.4  Intramolecular transferases > 5.4.99  Transferring other groups > 5.4.99.1  methylaspartate mutase

[Cross-references]
- COG: COG2185
- GO: 0050097

[References]
- Khomyakova M et al. A methylaspartate cycle in haloarchaea. Science 331:334-7 (2011) doi:10.1126/science.1196544
